PRSS2: pathway-derived functional interactions
Reactome functional interaction network. Organism: Homo sapiens.

PRSS2 acts on [catalysis] DEFA5, MMP1, MMP9, REG3A, REG3G.
PRSS2 is inhibited by (-) [inhibition] COL18A1.